Organism: Homo sapiens

Regulation collected from pathway and interaction resources:
Binding partners, no direction known: ADAMTSL4 [HuRI, IntAct; PMID 25416956, 32296183]; GPRASP2 [HuRI, IntAct; PMID 25416956, 32296183]; KRT40 [HuRI, IntAct; PMID 25416956, 32296183]; UBXN11 [HPRD, IntAct; PMID 16189514, 25416956]

Intercellular roles and location: intracellular

Target: CFAP206
Identifier: Q8IYR0
Protein name: Cilia- and flagella-associated protein 206